Reaction: S-adenosyl 3-(methylsulfanyl)propylamine:spermidine 3-aminopropyltransferase (N4-aminopropylspermidine synthesizing)
KEGG reaction R11159

[Equation]
S-Adenosylmethioninamine + Spermidine <=> 5'-Methylthioadenosine + N4-Aminopropylspermidine

[Compounds]
  5'-Methylthioadenosine (C00170, C11H15N5O3S)
  Spermidine (C00315, C7H19N3)
  S-Adenosylmethioninamine (C01137, C14H23N6O3S)
  N4-Aminopropylspermidine (C21009, C10H26N4)

[Substrate-product pairs]
  5'-Methylthioadenosine / S-Adenosylmethioninamine (RC00021)
  Spermidine / N4-Aminopropylspermidine (RC01349)

[Enzymes]
  N4-bis(aminopropyl)spermidine synthase (EC 2.5.1.128)

[Cross-references]
  RHEA: 42879
